Organism: Homo sapiens
Source: UniProt tissue, tissue

Members (3):
ANXA2R, NLRP6, RNF125

Category: CD8(+) T-cells